# molybdate transport system permease protein
KEGG ortholog K02018
Symbol: modB

[Pathways]
ABC transporters (map02010)

[Functional classification]
KEGG Orthology (KO) > Brite Hierarchies > Protein families: signaling and cellular processes > Transporters
Transporters > ABC transporters, prokaryotic type > Mineral and organic ion transporters > Molybdate transporter

[Genes in model organisms]
Escherichia coli K-12 MG1655: modB
Bacillus subtilis subsp. subtilis 168: yvgM
Mycobacterium tuberculosis H37Rv: modB
Pseudomonas aeruginosa PAO1: modB
Synechocystis sp. PCC 6803: sll0739

[Cross-references]
COG: COG4149
TC: 3.A.1.8

[References]
Walkenhorst HM et al. Molecular analysis of the molybdate uptake operon, modABCD, of Escherichia coli and modR, a regulatory gene. Microbiol Res 150:347-61 (1995) PMID:8564363
Rech S et al. Regulation of the molybdate transport operon, modABCD, of Escherichia coli in response to molybdate availability. J Bacteriol 177:1023-9 (1995) PMID:7860583
